Hippo-YAP pathway in various cardiovascular diseases: Focusing on the inflammatory response
The Hippo-YAP pathway in various cardiovascular diseases: Focusing on the inflammatory response. Ancheng Zheng, et al. Front Immunol. 2022;13:971416. PMC9433876, F3

The Hippo-YAP pathway regulate the inflammation response in heart failure and cardiomyopathy. YAP increases the accumulation of inflammatory cells and impairs cardiac function in chronic pressure overload while hardly affects the accumulation of inflammatory cells in acute pressure overload. In dilated cardiomyopathy, global knockout of Tead1 and cardiomyocyte-specific knockout of Tead1 both can increase inflammatory cells infiltration and pro-inflammatory cytokines production to impair heart function. Both in diabetic cardiomyopathy and septic cardiomyopathy, YAP is able to inhibit inflammatory cells recruitment and pro-inflammatory cytokines production, thereby improve heart function. JNK, c-Jun N-terminal kinase.

Automatic matches of the figure's words to Homo sapiens gene names (unchecked): MST1, LATS1, LATS2
